Organism: Blochmanniella pennsylvanica (strain BPEN)

Sub-pathway: (S)-tetrahydrodipicolinate from L-aspartate
Step 3 of 4: 4-hydroxy-tetrahydrodipicolinate synthase, gene dapA (BPEN_536), UniProt Q492F5, EC 4.3.3.7
  L-aspartate 4-semialdehyde + pyruvate = (2S,4S)-4-hydroxy-2,3,4,5-tetrahydrodipicolinate + H2O + H(+) [RHEA:34171]
  Location: Cytoplasm
  Evidence for the pathway: by sequence model
Step 4 of 4: 4-hydroxy-tetrahydrodipicolinate reductase, gene dapB (BPEN_125), UniProt Q493S0, EC 1.17.1.8
  (S)-2,3,4,5-tetrahydrodipicolinate + NAD(+) + H2O = (2S,4S)-4-hydroxy-2,3,4,5-tetrahydrodipicolinate + NADH + H(+) [RHEA:35323]
  (S)-2,3,4,5-tetrahydrodipicolinate + NADP(+) + H2O = (2S,4S)-4-hydroxy-2,3,4,5-tetrahydrodipicolinate + NADPH + H(+) [RHEA:35331]
  Location: Cytoplasm
  Evidence for the pathway: by sequence model

Sub-pathway: LL-2,6-diaminopimelate from (S)-tetrahydrodipicolinate (succinylase route)
Step 1 of 3: 2,3,4,5-tetrahydropyridine-2,6-dicarboxylate N-succinyltransferase, gene dapD (BPEN_277), UniProt Q493D4, EC 2.3.1.117
  (S)-2,3,4,5-tetrahydrodipicolinate + succinyl-CoA + H2O = (S)-2-succinylamino-6-oxoheptanedioate + CoA [RHEA:17325]
  Location: Cytoplasm
  Evidence for the pathway: by sequence model
Step 3 of 3: Succinyl-diaminopimelate desuccinylase, gene dapE (BPEN_534), UniProt Q492F7, EC 3.5.1.18
  N-succinyl-(2S,6S)-2,6-diaminopimelate + H2O = (2S,6S)-2,6-diaminopimelate + succinate [RHEA:22608]
  Cofactors: Zn(2+), Co(2+)
  Function: Catalyzes the hydrolysis of N-succinyl-L,L-diaminopimelic acid (SDAP), forming succinate and LL-2,6-diaminopimelate (DAP), an intermediate involved in the bacterial biosynthesis of lysine and meso-diaminopimelic acid, an essential component of bacterial cell walls.
  Evidence for the pathway: by sequence model

Sub-pathway: DL-2,6-diaminopimelate from LL-2,6-diaminopimelate
Step 1 of 1: Diaminopimelate epimerase, gene dapF (BPEN_600), UniProt Q491Z7, EC 5.1.1.7
  (2S,6S)-2,6-diaminopimelate = meso-2,6-diaminopimelate [RHEA:15393]
  Location: Cytoplasm
  Evidence for the pathway: by sequence model

Pathway: L-lysine biosynthesis via DAP pathway (amino-acid biosynthesis) in Blochmanniella pennsylvanica (strain BPEN).
